TRNA-queuosine biosynthesis in Prochlorococcus marinus (strain SARG / CCMP1375 / SS120)

Class: tRNA modification

Member: S-adenosylmethionine:tRNA ribosyltransferase-isomerase, gene queA (Pro_0402), UniProt Q7VDH4, EC 2.4.99.17
  7-aminomethyl-7-carbaguanosine(34) in tRNA + S-adenosyl-L-methionine = epoxyqueuosine(34) in tRNA + adenine + L-methionine + 2 H(+) [RHEA:32155]
  Location: Cytoplasm
  Evidence for the pathway: by sequence model
Member: NADPH-dependent 7-cyano-7-deazaguanine reductase, gene queF (Pro_1614), UniProt Q7VA53, EC 1.7.1.13
  7-aminomethyl-7-carbaguanine + 2 NADP(+) = 7-cyano-7-carbaguanine + 2 NADPH + 3 H(+) [RHEA:13409]
  Location: Cytoplasm
  Evidence for the pathway: by sequence model
Member: Queuine tRNA-ribosyltransferase, gene tgt (Pro_0303), UniProt Q7VDR5, EC 2.4.2.29
  7-aminomethyl-7-carbaguanine + guanosine(34) in tRNA = 7-aminomethyl-7-carbaguanosine(34) in tRNA + guanine [RHEA:24104]
  Cofactors: Zn(2+)
  Function: Catalyzes the base-exchange of a guanine (G) residue with the queuine precursor 7-aminomethyl-7-deazaguanine (PreQ1) at position 34 (anticodon wobble position) in tRNAs with GU(N) anticodons (tRNA-Asp, -Asn, -His and -Tyr). Catalysis occurs through a double-displacement mechanism. The nucleophile active site attacks the C1' of nucleotide 34 to detach the guanine base from the RNA, forming a covalent enzyme-RNA intermediate. The proton acceptor active site deprotonates the incoming PreQ1, allowing a nucleophilic attack on the C1' of the ribose to form the product. After dissociation, two additional enzymatic reactions on the tRNA convert PreQ1 to queuine (Q), resulting in the hypermodified nucleoside queuosine (7-(((4,5-cis-dihydroxy-2-cyclopenten-1-yl)amino)methyl)-7-deazaguanosine).
  Evidence for the pathway: by sequence model
